Organism: Cronobacter sakazakii (strain ATCC BAA-894) (Enterobacter sakazakii)

Member: Anhydro-N-acetylmuramic acid kinase, gene anmK (ESA_01999), UniProt A7MMK0, EC 2.7.1.170
  1,6-anhydro-N-acetyl-beta-muramate + ATP + H2O = N-acetyl-D-muramate 6-phosphate + ADP + H(+) [RHEA:24952]
  Evidence for the pathway: by sequence model
Member: N-acetylmuramic acid 6-phosphate etherase, gene murQ (ESA_00699), UniProt A7MGZ1, EC 4.2.1.126
  N-acetyl-D-muramate 6-phosphate + H2O = N-acetyl-D-glucosamine 6-phosphate + (R)-lactate [RHEA:26410]
  Function: Specifically catalyzes the cleavage of the D-lactyl ether substituent of MurNAc 6-phosphate, producing GlcNAc 6-phosphate and D-lactate. Together with AnmK, is also required for the utilization of anhydro-N-acetylmuramic acid (anhMurNAc) either imported from the medium or derived from its own cell wall murein, and thus plays a role in cell wall recycling.
  Evidence for the pathway: by sequence model

Pathway: 1,6-anhydro-N-acetylmuramate degradation (amino-sugar metabolism) in Cronobacter sakazakii (strain ATCC BAA-894) (Enterobacter sakazakii).
